Regulon: appY regulon
Species: Escherichia coli K-12 MG1655
Database: CoryneRegNet 7
Regulator gene: b0564, DNA-binding transcriptional activator AppY

Activated targets (10):
Operon starting at b0978
  - appC (b0978), cytochrome bd-II subunit 1: experimental (RegulonDB)
  - appB (b0979), cytochrome bd-II subunit 2: experimental (RegulonDB)
  - appX (b4592), cytochrome bd-II accessory subunit AppX: experimental (RegulonDB)
  - appA (b0980), periplasmic phosphoanhydride phosphatase/multiple inositol-polyphosphate phosphatase: experimental (RegulonDB)
Operon starting at b0972
  - hyaA (b0972), hydrogenase 1 small subunit: experimental (RegulonDB)
  - hyaB (b0973), hydrogenase 1 large subunit: experimental (RegulonDB)
  - hyaC (b0974), hydrogenase 1 cytochrome b subunit: experimental (RegulonDB)
  - hyaD (b0975), putative hydrogenase 1 maturation protease HyaD: experimental (RegulonDB)
  - hyaE (b0976), putative HyaA chaperone: experimental (RegulonDB)
  - hyaF (b0977), protein HyaF: experimental (RegulonDB)
